# MUL1
Type: protein
Organism: Homo sapiens
Identifier: Q969V5
Protein name: Mitochondrial ubiquitin ligase activator of NFKB 1

Targets:
1. MUL1 up-regulates the activity of DNM1L by sumoylation at Lys594, Lys606, Lys608. PMID 19638400
2. MUL1 up-regulates the activity of STING1 by ubiquitination at Lys224. PMID 28763789
3. MUL1 destabilizes AKT (protein family) by ubiquitination at Lys284. PMID 22410793
4. MUL1 destabilizes AKT1 by ubiquitination at Lys284. PMID 22410793
5. MUL1 down-regulates the quantity of ULK1 by ubiquitination. PMID 26018823